Pathway figure: Bacterial degradation of trimethylamine (TMA) for trimethylamine N-oxide (TMAO) formation
Paper: Adipokines and Bacterial Metabolites: A Pivotal Molecular Bridge Linking Obesity and Gut Microbiota Dysbiosis to Target. Teva Turpin, et al. Biomolecules. 2023 Dec;13(12). PMC10742113, F5
Automatic matches of the figure's words to Homo sapiens gene names (unchecked): FMO1, FMO3, NLRP3, IMPACT

Caption: Bacterial degradation of trimethylamine (TMA) for trimethylamine N-oxide (TMAO) formation. TMA is generated when the gut microbiota metabolize dietary carnitine, choline and choline-containing compounds. After gut absorption, at the hepatic level, TMA undergoes conversion into TMAO through flavin-dependent monooxygenase (FMO) isoforms 1 and 3. Then, TMAO enters the systemic circulation. During obesity, plasma TMAO levels are elevated. TMAO is associated with adipose tissue and endothelial inflammation, along with insulin resistance. The intracellular signaling pathway initiated by TMAO involves protein kinase R-like endoplasmic reticulum kinase (PERPK), leading to a pro-inflammatory status
